Lysine degradation pathways in mammals
Simultaneous detection of lysine metabolites by a single LC–MS/MS method: monitoring lysine degradation in mouse plasma. Izabella A. Pena, et al. Springerplus. 2016;5:172. PMC4766172, Fig. 1

Schematic representation of lysine degradation pathways in mammals. Lysine can be degraded via pipecolate and saccharopine pathways. In the pipecolate pathway, that is believed to operate mostly in the brain, lysine is deaminated at the alpha nitrogen, and the resulted pipecolic acid is converted to P6C by pipecolate oxidase (PIPOX). In the saccharopine pathway that has been demonstrated in several tissues, lysine is deaminated at the epsilon nitrogen. In the first reaction step, catalyzed by the lysine-ketoglutarate reductase (LKR) domain of the aminoadipic semialdehyde synthase (AASS), lysine is condensed with α-ketoglutarate to form saccharopine. Than the saccharopine dehydrogenase (SDH) domain of AASS hydrolyse saccharopine into glutamic acid and α-aminoadipic-δ-semialdehyde (AASA). AASA is then oxidized to form aminoadipic acid (AAA) by the enzyme aminoadipic semialdehyde dehydrogenase (AASADH). AASA is in equilibrium with its cyclic form P6C. P6C can be used as substrate by the enzyme piperideine-5-carboxilic reductase (P5CR). AAA than proceeds to several enzymatic steps catalyzed by the enzymes AADAT (aminoadipate aminotransferase), DHTKD1 (dehydrogenase E1 and transketolase domain containing 1), GCDH (glutaryl-CoA dehydrogenase), ECHS1 (enoyl-CoA hydratase, short chain, 1), HADH (Hydroxyacyl-coenzyme A dehydrogenase) and ACAA2 (acetyl-CoA acyltransferase 2) to form acetyl-CoA. Mutations in the genes encoding AASADH and GCDH lead to PDE and glutaric aciduria type 1 disease, respectively

Automatic matches of the figure's words to Homo sapiens gene names (unchecked): AASS, PIPOX, DHTKD1, AADAT, ECHS1, GCDH, ACAA2, HADH
